Cellular Mechanisms of mTOR in BCSCs: This schematic illustrates the multifaceted roles of mTOR in regulating cellular functions in BCSCs, with implications in metastasis, metabolism, autophagy, and ferroptosis
The role of the mTOR pathway in breast cancer stem cells (BCSCs): mechanisms and therapeutic potentials. Chen Zhang, et al. Stem Cell Res Ther. 2025;16(NA). PMC11954216, F1

Cellular Mechanisms of mTOR in BCSCs: This schematic illustrates the multifaceted roles of mTOR in regulating cellular functions in BCSCs, with implications in metastasis, metabolism, autophagy, and ferroptosis. The mTOR pathway integrates signals from nutrients, growth factors, and cellular energy levels, modulating various downstream pathways to influence cell fate. Key mechanisms are highlighted: Ferroptosis Inhibition: mTOR interacts with mitochondrial VDAC1, modulating ferroptosis pathways critical for cell survival under oxidative stress. Cytoskeletal Rearrangement, Cell Motility, and Invasion: Through the activation of Rac1 and RhoA, mTOR supports cytoskeletal changes essential for metastatic progression by promoting epithelial-mesenchymal transition (EMT) in BCSCs. Radioresistance and the Warburg Effect: mTOR’s role in metabolic reprogramming enhances glycolysis (Warburg effect), supporting cancer cell survival and resistance to radiation therapy, with implications for targeting BCSCs in therapy-resistant breast cancer. Autophagy Inhibition: mTOR directly inhibits ULK1 to suppress autophagy, a process that, if activated, would degrade cellular components under nutrient-deprived conditions. Regulatory factors, including AMPK, Akt, SOX9, and EVI1, further modulate mTOR activity, enhancing BCSC survival, self-renewal, and metastatic potential. This network highlights mTOR as a therapeutic target, especially given its role in CSC resilience and therapeutic resistance. Targeting mTOR, along with auxiliary pathways like VDAC1 and HDAC6, may offer novel strategies to overcome resistance in breast cancer therapy

Candidate Homo sapiens genes, from OCR of the figure and alias matching: VDAC1, HDAC6, RAC1, RHOA, MTOR, SOX9, ULK1
